Malonyl-CoA biosynthesis in Sulfurihydrogenibium sp. (strain YO3AOP1)

Class: Lipid metabolism

Sub-pathway: malonyl-CoA from acetyl-CoA
Step 1 of 1: Acetyl-coenzyme A carboxylase carboxyl transferase subunit beta, gene accD (SYO3AOP1_1451), UniProt B2V5V9, EC 2.1.3.15
  N(6)-carboxybiotinyl-L-lysyl-[protein] + acetyl-CoA = N(6)-biotinyl-L-lysyl-[protein] + malonyl-CoA [RHEA:54728]
  Cofactors: Zn(2+)
  Location: Cytoplasm
  Evidence for the pathway: by sequence model
